Caption: Overview of key metabolic pathways in neutrophils. In neutrophil cytosol, glycolysis is a primary metabolic route that transforms glucose to pyruvate via a number of enzymes and reactions. Pyruvate is converted to lactate and released out of the cells during anaerobic glycolysis in absence of oxygen. Pyruvate contributes to the TCA cycle after conversion to acetyl-coenzyme A (acetyl Co A) in the presence of oxygen, which results in reducing energy intermediates NADH and dihydroflavine-adenine dinucleotide (FADH2) to generate ATP via the electron transport chain (ETC). Neutrophils also use the pentose-phosphate pathway (PPP) to generate NADPH and riboses, which are then used to build nucleotides, by employing glucose-6-phosphate, a glycolytic pathway intermediate, as an entry point during the oxidative and non-oxidative phases to manufacture NADPH and riboses. NADPH modulates redox signaling and is required for NADPH oxidase-dependent ROS production in neutrophils. Glycogen reserves become concentrated in neutrophils when glucose levels rise, providing glucose-based glycolytic intermediate supply on demand. Through fatty acid synthesis (FAS), the TCA cycle intermediate citrate can be converted to free fatty acids, which can then be transported from the extracellular environment through the FAO pathway to produce acetyl-CoA, which fuels the TCA cycle and produces significantly more energy in the form of ATP. Glutamine helps the TCA cycle by producing α-ketoglutarate through glutaminolysis. Neutrophils also use the glycerol-3-phosphate shuttle to create NAD+ from NADH, which aids in mitochondrial membrane potential. HIF-1α augments the activity and expression of GLUT1 and GLUT3, resulting in increased glucose uptake, elevated hexokinase 2 (HK2) and phosphofructokinase B3 (PFKFB3) enzymatic activities, and enhanced ATP production.
Paper: Physiological and Pathophysiological Roles of Metabolic Pathways for NET Formation and Other Neutrophil Functions. Darko Stojkov, et al. Front Immunol. 2022;13:826515. PMC8889909, F1
Pathway figure: Physiological and Pathophysiological Roles of Metabolic Pathways for NET Formation and Other Neutrophil Functions
